P53 pathway dysfunction
Targeting the DNA Damage Response for the Treatment of High Risk Neuroblastoma. Harriet E. D. Southgate, et al. Front Oncol. 2020;10:371. PMC7145987, F2

Mechanisms of p53 pathway dysfunction. The p53 pathway can be disrupted in cancer by mutation of the TP53 gene, overexpression of MDM2 e.g., by gene amplification or loss of p14ARF expression by gene methylation or deletion.

Candidate Mus musculus genes, from OCR of the figure and alias matching: Mdm2, Rf, It
